HMI1 (SGD:S000005455)
GO-CAM causal activity model. Organism: Saccharomyces cerevisiae S288C.

Annotated activities:
- HMI1 has 3'-5' DNA helicase activity [direct assay: PMID 16358299]
- HMI1 acts in mitochondrial DNA metabolic process [mutant phenotype: PMID 16358299]
Other statements:
- HMI1 (located in mitochondrial matrix) [direct assay: PMID 10409639]
- HMI1 (located in mitochondrion) [high throughput direct assay: PMID 16823961]